L-proline biosynthesis in Leifsonia xyli subsp. xyli (strain CTCB07)

Class: Amino-acid biosynthesis

Sub-pathway: L-glutamate 5-semialdehyde from L-glutamate
Step 1 of 2: Glutamate 5-kinase, gene proB (Lxx08070), UniProt Q6AFY0, EC 2.7.2.11
  L-glutamate + ATP = L-glutamyl 5-phosphate + ADP [RHEA:14877]
  Location: Cytoplasm
  Function: Catalyzes the transfer of a phosphate group to glutamate to form L-glutamate 5-phosphate.
  Evidence for the pathway: by sequence model
Step 2 of 2: Gamma-glutamyl phosphate reductase, gene proA (Lxx08080), UniProt Q6AFX9, EC 1.2.1.41
  L-glutamate 5-semialdehyde + phosphate + NADP(+) = L-glutamyl 5-phosphate + NADPH + H(+) [RHEA:19541]
  Location: Cytoplasm
  Function: Catalyzes the NADPH-dependent reduction of L-glutamate 5-phosphate into L-glutamate 5-semialdehyde and phosphate. The product spontaneously undergoes cyclization to form 1-pyrroline-5-carboxylate.
  Evidence for the pathway: by sequence model
